One subsystem of Published model iCB925, a genome-scale metabolic model of an organism that the file does not name: 1 reaction and 2 genes.
The model file names no subsystems; reactions are grouped by the subsystem or pathway that their identifiers have in BiGG, VMH, KEGG or MetaCyc, so a group may be only a fragment of its pathway.

1. OOR
   akg + coa + fdxox <-> co2 + fdxrd + h + succoa  (cytoplasm)
   Genes: Cbei_4041 or Cbei_4042

Subsystem: Flavonoid, isoflavonoid, and polyphenol metabolism